AR-FLNA complex
Homo sapiens, CORUM

F-actin cross-linking protein filamin FLNA, which was originally identified as a protein that facilitates nuclear transport of the AR, interacts with the AR DBD-LBD in a ligand-independent manner. However, this interaction is enhanced in the presence of androgens. The absence of filamin hampers androgen-induced AR transactivation (PMID: 11043577).

Functions: nucleus; regulation of DNA-templated transcription; response to testosterone; cellular response to steroid hormone stimulus
Drugs: Using luciferase reporter gene experiments, it was shown that (the non-FDA approved drug) mibolerone increases formation and activity of the AR-FLNA complex (PMID: 11043577).
Cell line: LNCaP cells
Purification: two hybrid; coimmunoprecipitation
Reference: PMID 11043577

Subunits (2):
- AR (androgen receptor): Androgen receptor
- FLNA (filamin A): Filamin-A
